Schematic diagram on the transcriptomic profiles of metabolic pathway genes involved in the enhanced MCFA production of mutant cC14TE_B3 D
Cellular and Molecular Responses of Dunaliella tertiolecta by Expression of a Plant Medium Chain Length Fatty Acid Specific Acyl-ACP Thioesterase. Huixin Lin, et al. Front Microbiol. 2018;9:619. PMC5893845, F6

Schematic diagram on the transcriptomic profiles of metabolic pathway genes involved in the enhanced MCFA production of mutant cC14TE_B3 D. tertiolecta. Genes are in gray box italics. Red boxes/arrows represent up-regulation, blue boxes/arrows represent down-regulation, and black arrows represent no change or no detection. Dotted lines represent shuffling of metabolic intermediates. Compounds include: CO2, carbon dioxide; CoA, coenzyme A; FFA, free fatty acid; G1P, glucose-1-phosphate; G3P, glycerol-3-phosphate; G6P, glucose-6-phosphate; Glu, glutamine; OA, oxaloacetate; PEP, phosphoenolpyruvate; Pyr, pyruvate; TAG, triacylglycerol; 2-OG, 2-oxoglutarate. Genes include: ACO, aconitase; ACX, acyl-CoA oxidase; AMY, α-amylase; CSY, citrate synthase; DGAT, diacylglycerol acyltransferase; ECH, enoyl-CoA hydratase; FAT, acyl-ACP thioesterase; G6PDH, G6P dehydrogenase; GGT, gamma-glutamyltransferase; GPAT, G3P acyltransferase; HADH, hydroxyacyl-CoA dehydrogenase; IDH, isocitrate dehydrogenase; KAT, ketoacyl-CoA thiolase; LACS, long chain acyl-CoA synthetase; LPAAT, lysophosphatidic acid acyltransferase; MDH, malate dehydrogenase; PDC, pyruvate dehydrogenase complex; PK, pyruvate kinase; PPC, PEP carboxylase; PPDK, pyruvate orthophosphate dikinase; SDH, succinate dehydrogenase; SHM, serine hydroxymethyltransferase; SS, starch synthase; Δ6D, Δ6-desaturase; Δ9D, stearoyl-CoA-9-desaturase; Δ12D, oleoyl-CoA-12-desaturase; Ω3D, Ω3-desaturase.

Text mining of the figure suggests these Homo sapiens genes: GIP, PDC, CIRSR, HADH, ACY1
